TMVA protein, Trimeresurus mucrosquamatus
Homo sapiens, Comparative Toxicogenomics Database, MeSH C468283

TMVA protein, Trimeresurus mucrosquamatus results in increased expression of protein:
- NEU1 (PMID 34519865)
